Relations of Homo sapiens MT-ATP6 in HumanCyc, through Pathway Commons
These relations were computed from reaction records, so a cited paper may support only one of the underlying steps.

MT-ATP6 catalyses a step that follows the step catalysed by AK1 [PMID 12110673]; AK2 [PMID 12110673]; AK3 [PMID 12110673]; AK4 [PMID 12110673]; AK5 [PMID 10215863, 12110673]; AK7 [PMID 12110673]; AK8 [PMID 12110673]; DNM1 [PMID 12110673]; DNM1L [PMID 12110673]; DNM2 [PMID 12110673]; DNM3 [PMID 12110673]; GUK1 [PMID 8663313, 12110673]; LHPP [PMID 12110673]; LSG1 [PMID 12110673]; MTG1 [PMID 12110673]; NADK [PMID 11594753, 12110673]; NAXD [PMID 12110673, 21994945]; NME1 [PMID 9924799, 12110673]; NME2 [PMID 9924799, 12110673]; NME2P1 [PMID 12110673]; NME3 [PMID 12110673]; NME4 [PMID 9098850, 12110673]; NME5 [PMID 12110673]; NME6 [PMID 12110673]; NME7 [PMID 12110673].
MT-ATP6 catalyses a step that follows the step catalysed by NOCT [PMID 12110673, 31147539]; NTPCR [PMID 12110673, 17291528]; PPA1 [PMID 12110673]; PPA2 [PMID 12110673]; PRUNE1 [PMID 12110673].
MT-ATP6 catalyses a step that precedes the step catalysed by ADCY1 [PMID 12110673]; ADCY10 [PMID 12110673]; ADCY2 [PMID 12110673]; ADCY3 [PMID 12110673]; ADCY4 [PMID 12110673]; ADCY5 [PMID 12110673]; ADCY6 [PMID 12110673]; ADCY7 [PMID 12110673]; ADCY8 [PMID 12110673]; ADCY9 [PMID 12110673]; CGAS [PMID 12110673, 30007416]; ENTPD1 [PMID 8529670, 8955160, 12110673]; ENTPD3 [PMID 12110673]; ENTPD8 [PMID 12110673]; NADK [PMID 11594753, 12110673]; NME1 [PMID 9924799, 12110673]; NME2 [PMID 9924799, 12110673]; NME2P1 [PMID 12110673]; NME3 [PMID 12110673]; NME4 [PMID 9098850, 12110673]; NME5 [PMID 12110673]; NME6 [PMID 12110673]; NME7 [PMID 12110673]; OAS1 [PMID 3753689, 12110673]; OAS2 [PMID 3350819, 12110673].
MT-ATP6 catalyses a step that precedes the step catalysed by OAS3 [PMID 3350819, 9880533, 12110673].